One subsystem of Smallbone2013 - Yeast metabolic model with linlog rate law (BioModels BIOMD0000000471), a genome-scale metabolic model of Saccharomyces cerevisiae S288C: 1 reaction.
The model assigns no subsystems; reactions are grouped by the KEGG pathway of their KEGG reaction, so a group may be only a fragment of its pathway.

- dihydrofolic acid + NADPH ⇌ NADP(+) + THF in the cell. dihydrofolate reductase, no gene assigned. KEGG R00939.

Subsystem: Folate biosynthesis